Chicken limb development
Gallus gallus pathway, WikiPathways WP2587
Classified as: signaling pathway pertinent to development; regulatory pathway

"The mechanisms regulating the vertebrate limb mesenchyme of chickens, have been extensively discussed in literature. There are currently two models. The first regards that progressive distalization of limb pattern is based on an autonomous clocklike mechanism, inherent to the undifferentiated mesenchymal cells. The second belives that instructive cues from surrounding tissues are responsible for specifying the PD segments (adapted from Cooper et al. 2011)."

This pathway visualises the different steps in limb development, with corresponding literature.

Steps of the pathway (the order is not curated; it follows the arrows of the diagram):
1. SHH -| Fgf8 (PMID 20212115)
2. Fgf8 -> HOXA11 (PMID 21617075)
3. Fgf8 -| MEIS1 (PMID 21617075)
4. Fgf8 -> HOXA13
5. Retinoic Acid -> MEIS1 (PMID 21617075)
6. WNT3A -> HOXA11 (PMID 21617075)
7. WNT3A -| MEIS1 (PMID 21617075)
8. WNT3A -> HOXA13
9. Hox proteins -> RETINOIC ACID
10. RETINOIC ACID -> TBX5
11. RETINOIC ACID -> TBX4
12. TBX5 -> FGF10
13. FGF10 -> Wnt2b
14. FGF10 -> Wnt8c
15. Wnt2b -> FGF8
16. FGF8 -> FGF10
17. Wnt8c -> FGF8
18. TBX4 -> FGF10
19. PITX1 -> Hoxc10 (Pitx1 activates Hoxc10 in hindlimb.)
20. PITX1 -> TBX4 (PMID 21360788)
21. Shh -| Fgf (PMID 20212115)
22. Fgf -| PITX2 (an early demarcation of anterior and posterior cranial mesoderm by the expression of the transcription factors Pitx2 vs. Tbx1, respectively, which then become refined under the control of Fgf; PMID 22697305)
23. Fgf -| TBX1 (an early demarcation of anterior and posterior cranial mesoderm by the expression of the transcription factors Pitx2 vs. Tbx1, respectively, which then become refined under the control of Fgf; PMID 22697305)
24. TBX1 is linked to MyoR (Tbx1 is then co-expressed with the bHLH factor MyoR in all pharyngeal arch muscle precursors; PMID 22697305)
25. Noggin -| BMP
26. BMP -| FGF4
27. BMP -| FGF9
28. BMP -| Fgf17
29. BMP -> GREM1
30. GREM1 -| BMP
31. (Fgf17, FGF9, FGF4) -> Shh
32. Shh -> BMP
33. Shh -> GREM1
34. Pax3 -> Myf5 (Myf5 and Myod expression in the somitic mesoderm are regulated by Pax3; PMID 22697305)
35. Pax3 -> Myod (Myf5 and Myod expression in the somitic mesoderm are regulated by Pax3; PMID 22697305)

Gene products (22): FGF8, SHH, HOXA13, MYF5, FGF10, HOXC10, PAX3, Wnt8c, GREM1, WNT2B, TBX5, TBX4, MEIS1, PITX1, TBX1, Myod, FGF9, WNT3A, HOXA11, FGF4, PITX2, Noggin

Small molecules: RETINOIC ACID, Retinoic Acid

Diagram labels: Termination of limb bud outgrowth
Notes on components:
- FGF10: Lateral Plate Mesoderm
- TBX5: Tbx5 in forelimb. Lateral Plate Mesoderm
- TBX4: Tbx4 in hindlimb. Lateral Plate Mesoderm
- RETINOIC ACID: Lateral Plate Mesoderm
- Hox proteins: Lateral Plate Mesoderm
- PITX1: Hindlimb-specific
References:
- Verheyden JM et al. (2008) An Fgf/Gremlin inhibitory feedback loop triggers termination of limb bud outgrowth. Nature. PMID 18594511
- Bouldin CM et al. (2010) Shh pathway activation is present and required within the vertebrate limb bud apical ectodermal ridge for normal autopod patterning. Proc Natl Acad Sci U S A. PMID 20212115
- Cooper KL et al. (2011) Initiation of proximal-distal patterning in the vertebrate limb by signals and growth. Science. PMID 21617075
- Ericsson R et al. (2013) Evolution and development of the vertebrate neck. J Anat. PMID 22697305
- Duboc V et al. (2011) Regulation of limb bud initiation and limb-type morphology. Dev Dyn. PMID 21360788
- Agarwal P et al. (2003) Tbx5 is essential for forelimb bud initiation following patterning of the limb field in the mouse embryo. Development. PMID 12490567